Ortholog: LytTR family transcriptional regulator, CO-responsive transcriptional regulator RcoM
KEGG ortholog K21696
Symbol: rcoM

[Functional classification]
* KEGG Orthology (KO) > Brite Hierarchies > Protein families: genetic information processing > Transcription factors
* Transcription factors > Prokaryotic type > Other transcription factors > Others

[Cross-references]
* COG: COG3279

[References]
* Kerby RL et al. RcoM: a new single-component transcriptional regulator of CO metabolism in bacteria. J Bacteriol 190:3336-43 (2008) doi:10.1128/JB.00033-08
* Kerby RL and Roberts GP. Sustaining N2-dependent growth in the presence of CO. J Bacteriol 193:774-7 (2011) doi:10.1128/JB.00794-10
